MNXR129942: reaction in the MetaNetX namespace

Reaction: 2-Aminobenzoyl-KLR (MNXM162274) + QSKQ-N-(2,4-dinitrophenyl)ethylenediamine (MNXM168958) = 2-Aminobenzoyl-KLRQSKQ-N-(2,4-dinitrophenyl)ethylenediamine (MNXM165768) + H2O (WATER)
Not balanced or not checked.
EC numbers: 3.4.21

The same reaction in each source database:
- SABIO-RK 10678: H2O + 2-Aminobenzoyl-KLRQSKQ-N-(2,4-dinitrophenyl)ethylenediamine = QSKQ-N-(2,4-dinitrophenyl)ethylenediamine + 2-Aminobenzoyl-KLR
